PKB-mediated events

Organism: Homo sapiens
Source: Reactome R-HSA-109703

PKB and PDK1 are activated via membrane-bound PIP3. Activated PDK1 phosphorylates PKB, which in turn phosphorylates PDE3B. The latter hydrolyses cAMP to 5'AMP, depleting cAMP pools.

Parent pathway: PI3K Cascade
Sub-pathways:
- PDE3B signalling

Participating genes (sub-pathways included) (2): AKT2, PDE3B